Caption: Schematic representation of the mechanism of BBB damage and endothelial dysfunction. Increased activity of matrix metalloproteinase-2 (MPP2) from ECM will cause tight junctions (TJs) to dissemble. TJ damage will eventually lead to basement membrane (BM) degradation and endothelial damage, and hence lead to endothelial dysfunction. BBB damage will permit the infiltration of neutrophils, monocytes, and blood components into the ECM. Activated neutrophils induce the activation of ROS, proteolytic enzymes, and cytokines, thus causing higher leukocyte–ECs adhesion and reduced cBF. Meanwhile, activated monocytes will be induced by cytokine and neopterin to cause inflammation in the ECs. Increased shear and oxidative stress from the system also will cause the activation of blood components and increased production of MPs, reduced TFPI, and increased fibrinogen accumulation, finally causing lumen narrowing to further reduce cBF. ROS, reactive oxygen species; cBF, cerebral blood flow; MPs, microparticles; TFPI, tissue factor pathway inhibitor.
Paper: Cerebral Small Vessel Disease (CSVD) – Lessons From the Animal Models. Muzaimi Mustapha, et al. Front Physiol. 2019;10:1317. PMC6822570, F5
Pathway figure: Schematic representation of the mechanism of BBB damage and endothelial dysfunction
